Mitochondrial pathway: Serine metabolism
Species: Mus musculus
Database: MitoCarta3.0 (Rath et al. 2021, PMID:33174596)
Parent terms: is a Amino acid metabolism

Members (5):
- Agxt (alanine-glyoxylate aminotransferase): (matrix)
- Sdsl (serine dehydratase-like)
- Sfxn1 (sideroflexin 1): (inner membrane)
- Sfxn3 (sideroflexin 3): (inner membrane)
- Shmt2 (serine hydroxymethyltransferase 2 (mitochondrial)): (matrix)
